Organism: Staphylococcus aureus (strain NCTC 8325 / PS 47)

Member: Coproporphyrinogen III oxidase, gene cgoX (SAOUHSC_01960), UniProt Q2FXA5, EC 1.3.3.15
  coproporphyrinogen III + 3 O2 => coproporphyrin III + 3 H2O2 [RHEA:43436] PMID:25908396, PMID:27597779
  Cofactors: FAD
  Regulation: The generation of protoporphyrin IX, but not coproporphyrin III, is stimulated by heme-bound HemQ. This stimulatory effect is mediated by superoxide (PubMed:27597779). Inhibited by acifluorfen analogs (PubMed:25908396).
  Location: Cytoplasm
  Function: Involved in coproporphyrin-dependent heme b biosynthesis (PubMed:25908396). Catalyzes the oxidation of coproporphyrinogen III to coproporphyrin III (PubMed:25908396, PubMed:27597779). Can also oxidize protoporphyrinogen IX (PubMed:27597779).
  Evidence for the pathway: experimental (PMID:25908396)
Member: Coproheme decarboxylase, gene chdC (SAOUHSC_00573), UniProt Q2G0J1, EC 1.3.98.5
  Fe-coproporphyrin III + 2 H2O2 + 2 H(+) => heme b + 2 CO2 + 4 H2O [RHEA:56516] PMID:25908396
  Fe-coproporphyrin III + H2O2 + H(+) => harderoheme III + CO2 + 2 H2O [RHEA:57940] PMID:25908396
  harderoheme III + H2O2 + H(+) => heme b + CO2 + 2 H2O [RHEA:57944] PMID:25908396
  Cofactors: Fe-coproporphyrin III
  Evidence for the pathway: curator inference (PMID:25908396)
Member: Coproporphyrin III ferrochelatase, gene cpfC (SAOUHSC_01961), UniProt Q2FXA4, EC 4.99.1.9
  coproporphyrin III + Fe(2+) => Fe-coproporphyrin III + 2 H(+) [RHEA:49572] PMID:25908396
  Location: Cytoplasm
  Function: Involved in coproporphyrin-dependent heme b biosynthesis (PubMed:25908396). Catalyzes the insertion of ferrous iron into coproporphyrin III to form Fe-coproporphyrin III (PubMed:25908396). It can also insert iron into protoporphyrin IX, but it has a much stronger preference for coproprophyrin III as the substrate (PubMed:25908396).
  Evidence for the pathway: experimental (PMID:25908396)

Pathway: protoheme biosynthesis (porphyrin-containing compound metabolism) in Staphylococcus aureus (strain NCTC 8325 / PS 47).
